S-Acetylphosphopantetheine (cpd02335) in ModelSEED biochemistry

formula C13H23N2O8PS, charge -2, mass 399.0; SMILES CC(=O)SCCNC(=O)CCNC(=O)[C@H](O)C(C)(C)COP(=O)([O-])[O-]; InChIKey AJFWMDFTVVFMHY-NSHDSACASA-L

Synonyms: S-acetyl phosphopantetheine; S-acetyl-4'-phosphopantetheine; [3-[2-(2-acetylsulfanylethylcarbamoyl)ethylcarbamoyl]-3-hydroxy- 2,2-dimethyl-propoxy]phosphonic acid

KEGG C03725; MetaCyc S-ACETYLPHOSPHOPANTETHEINE; ChEBI 156266

Formed in:
- H2O + Acetyl-CoA => Adenosine 3-5-bisphosphate + 2 H+ + S-Acetylphosphopantetheine (rxn55764)
Consumed in:
- S-Acetylphosphopantetheine + Deacetyl-[citrate-oxaloacetate-lyase((pro-3S)-CH2COO-->acetate)] <=> Phosphopantetheine + [Citrate-oxaloacetate-lyase((pro-3S)-CH2COO-->acetate)] (rxn06738, EC 2.3.1.49)
- S-Acetylphosphopantetheine + DEACETYL-CITRATE-LYASE <=> Phosphopantetheine + CITRATE-LYASE (rxn17476, EC 2.3.1.49)
- S-Acetylphosphopantetheine + HOLO-CITRATE-LYASE <=> Phosphopantetheine + CITRATE-LYASE (rxn43548, EC 2.3.1.49)